# mmu-miR-295-3p

Organism: Mus musculus
Source: DIANA-TarBase

Targets supported by HITS-CLIP (1):
Ssb
